5-hydroxy-heptanoyl-[SpnB polyketide synthase] (cpd48525) in ModelSEED biochemistry

formula C21H38N3O10PR2S, charge 0; SMILES *[NH2+][C@@H](COP(=O)([O-])OCC(C)(C)[C@@H](O)C(=O)NCCC(=O)NCCSC(=O)CCCC(O)CC)C(*)=O

MetaCyc 5-Hydroxy-heptanoyl-SpnB

Formed in:
- 2 NADPH + 3 H+ + Malonyl-CoA + 3-hydroxy-pentanoyl-[SpnA polyketide synthase] + a holo [SpnB polyketide synthase] <=> H2O + 2 NADP + CoA + CO2 + 5-hydroxy-heptanoyl-[SpnB polyketide synthase] + a holo [SpnA polyketide synthase] (rxn57854)
Consumed in:
- NADPH + 2 H+ + D-methylmalonyl-CoA + 5-hydroxy-heptanoyl-[SpnB polyketide synthase] + a holo [SpnC polyketide synthase] <=> NADP + CoA + CO2 + (2S)-3,7-dihydroxy-2-methylnonanoyl-[SpnC polyketide synthase] + a holo [SpnB polyketide synthase] (rxn58136)